# AT1G32090
Organism: Arabidopsis thaliana

Ligands in cell-cell communication lists:
- AT3G45940: listed by PlantPhoneDB; from STRING
- AT4G29360: listed by PlantPhoneDB; from interactome2.0
- ATS3 (Embryo-specific protein ATS3): listed by PlantPhoneDB; from STRING
- SERPIN1: listed by PlantPhoneDB; from STRING
- XYL1 (Alpha-xylosidase 1): listed by PlantPhoneDB; from STRING